Curated chemical-gene interactions, Comparative Toxicogenomics Database
Organism: Homo sapiens

The compound results in increased expression of protein:
- CD80 (PMID 17475839)

The compound results in increased activity of protein:
- RXRA (PMID 30639747)

Interactions in context:
- the compound inhibits the reaction [Alitretinoin results in decreased expression of CD1A protein] (PMID 17475839)
- the compound inhibits the reaction [Alitretinoin results in decreased expression of CD36 protein] (PMID 17475839)
- the compound inhibits the reaction [Alitretinoin results in decreased expression of CD80 protein] (PMID 17475839)
- the compound inhibits the reaction [Alitretinoin results in increased expression of CD86 protein] (PMID 17475839)

Effects on cell and tissue processes:
- [the compound results in increased activity of RXRA protein] which results in increased positive regulation of DNA-templated transcription, in COS Cells (PMID 30639747)

Compound: HX 630 (MeSH C422175)
